Reaction class: C1b-C1x:S0+*-*+O7x:C1b-C1x; O6a-O7x:*-C1x:C6a-C7x
KEGG reaction class RC01127 (atom-type changes at the reaction centre, the different atoms and the matched atoms)

## Substrate-product pairs
S-Adenosyl-L-methionine / Homoserine lactone

## Reactions
S-Adenosyl-L-methionine <=> 5'-Methylthioadenosine + Homoserine lactone (R00180)
